Organism: Homo sapiens

Regulation collected from pathway and interaction resources:
1. MAP3K7 (Mitogen-activated protein kinase kinase kinase 7) activates [this gene product] [Cui2007, KEGG, Lit-BM-17, NetPath, Reactome, SIGNOR, SPIKE, SignaLink3, Wang; PMID 15764709, 20194509, 25241761, 12482967, 10377264, 10391247, 10823839, 11071635, 11404460, 12709429, 15082531, 15640443, 7693453, 17145710, 23331499]
2. [this gene product] ([this gene product]) acts on [this gene product] [CancerCellMap, HINT, HPRD, NetPath, dbPTM, iPTMnet; PMID 12482967, 15082531, 12901858, 17513757, 19345186, 20194509, 26588989, 9448268, 17952062, 19369195, 19690332]
3. HIPK2 (Homeodomain-interacting protein kinase 2) activates [this gene product] [ACSN, CancerCellMap, HPRD, Lit-BM-17, SPIKE, Wang; PMID 14567915, 15082531, 15526030, 15708980, 17666529, 18974774, 20307497, 21118996, 21285352, 22236966]
4. WNT5A (Protein Wnt-5a) activates [this gene product] [SignaLink3; PMID 20706670, 23331499]
5. FZD3 (Frizzled-3) activates [this gene product] [SIGNOR; PMID 20828404]
6. Signalling regulators without a cited paper, each activates [this gene product]: BMPR2 [PhosphoNetworks, Wang]; NR2C2 [KEGG]; TAB1 [Cui2007, Wang]; TAB2 [Wang]
7. FOXO1 (Forkhead box protein O1) induces transcription of [this gene product] [TRRUST, DoRothEA confidence D; PMID 23144700]
8. FOXP3 (Forkhead box protein P3) regulates transcription of [this gene product] [HTRIdb; PMID 20554955]
9. STAT3 (Signal transducer and activator of transcription 3) induces transcription of [this gene product] [JASPAR, TRRUST, DoRothEA confidence C; PMID 15764709]
10. hsa-miR-92b-3p targets the mRNA of [this gene product] [miRTarBase; PMID 23416699, 26503628]
11. hsa-miR-101-3p targets the mRNA of [this gene product] [miRTarBase; PMID 24189458]
12. hsa-miR-181a-5p targets the mRNA of [this gene product] [miR2Disease, miRTarBase, miRecords; PMID 19585654]
13. hsa-miR-181b-5p targets the mRNA of [this gene product] [miR2Disease, miRTarBase, miRecords; PMID 19585654]
14. hsa-miR-181c targets the mRNA of [this gene product] [miR2Disease, miRTarBase, miRecords; PMID 19585654]
15. hsa-miR-199b-5p targets the mRNA of [this gene product] [miRTarBase; PMID 24608802]
16. Binding partners, no direction known: DAAM1 [SPIKE; PMID 12556497]; GRN [HINT, IntAct; PMID 25910212, 25416956, 31515488]; RCHY1 [InnateDB, IntAct, Lit-BM-17; PMID 21988832]; ZHX3 [HuRI, IntAct; PMID 21516116, 25416956]

Intercellular roles and location: intracellular, receptor
SIGNOR pathways: YAP/TAZ regulation
NetPath pathways: Interleukin-6 (IL-6); Wnt
SignaLink pathways: WNT

Target: NLK
Identifier: Q9UBE8
Protein name: Serine/threonine-protein kinase NLK